# Myxothiazol A
KEGG compound C15674

## Properties
Formula: C25H33N3O3S2
Exact mass: 487.1963
Mol weight: 487.68
Sequence: 0 3md  1 Mad  2 Man  3 Cys  4 Cys  5 Mam  6 Mtm  7 Mao  8 Gly
Type: PKNRP
Organism: Stigmatella aurantiaca
Gene: 0-2 mtaB [UP:Q9RFL0]; 3 mtaC [UP:Q9RFK9]; 4-5 mtaD [UP:Q9RFK8]; 6 mtaE [UP:Q9RFK7]; 7 mtaF [UP:Q9RFK6]; 8 mtaG [UP:Q9RFK5]

## Classification
Lipids > PK  Polyketides > PK14 Non-ribosomal peptide/polyketide hybrids

## Cross-references
CAS: 76706-55-3
PubChem: 47205000
ChEBI: 25461
KNApSAcK: C00018319
PDB-CCD: MYX[PDBj]
J-GLOBAL: J588.355E
